Curated chemical-gene interactions, Comparative Toxicogenomics Database (part 5 of 8)
Organism: Mus musculus

- [[Air Pollutants, Occupational results in increased abundance of Particulate Matter] which affects reactive oxygen species metabolic process] which results in increased abundance of the compound, in Lung, Epithelial Cells, Cell Line, Intracellular Space (PMID 27208422)
- [[Air Pollutants results in increased abundance of Particulate Matter] which affects reactive oxygen species metabolic process] which results in increased abundance of the compound, in Lung (PMID 33780121)
- [ALB modified form affects reactive oxygen species metabolic process] which results in increased abundance of the compound, in Heart, Fibroblasts, Cells, Cultured (PMID 34609854)
- [Alginic Acid affects reactive oxygen species metabolic process] which results in increased abundance of the compound, in Granulosa Cells, Cells, Cultured, Intracellular Space (PMID 35066102)
- [Alginic Acid affects reactive oxygen species metabolic process] which results in increased abundance of the compound, in Ovary (PMID 35066102)
- [Alpha-Amanitin affects reactive oxygen species metabolic process] which results in increased abundance of the compound, in Liver, Cell Line, Tumor, Intracellular Space (PMID 35175747)
- alpha-Tocopherol inhibits the reaction [[Dibutyl Phthalate affects reactive oxygen species metabolic process] which results in increased abundance of the compound], in Spleen (PMID 31712109)
- [Aluminum affects reactive oxygen species metabolic process] which results in increased abundance of the compound, in Spermatocytes, Cells, Cultured (PMID 37544489)
- [[Aluminum Chloride results in increased abundance of Aluminum] which affects reactive oxygen species metabolic process] which results in increased abundance of the compound, in Femur (PMID 34547296)
- AM 281 inhibits the reaction [[arachidonyl-2-chloroethylamide affects reactive oxygen species metabolic process] which results in increased abundance of the compound], in Neutrophils (PMID 32033504)
- amlexanox inhibits the reaction [[Paraquat affects reactive oxygen species metabolic process] which results in increased abundance of the compound], in Lung (PMID 32763286)
- amlexanox inhibits the reaction [[Paraquat affects reactive oxygen species metabolic process] which results in increased abundance of the compound], in RAW 264.7 Cells (PMID 32763286)
- [anandamide affects reactive oxygen species metabolic process] which results in increased abundance of the compound, in Keratinocytes, Cell Line, Tumor (PMID 26513129)
- Anisomycin affects the reaction [[triethylene glycol dimethacrylate affects reactive oxygen species metabolic process] which affects the abundance of the compound], in Odontoblasts, Cell Line, Mitochondria (PMID 33684387)
- apelin-13 peptide inhibits the reaction [[Cisplatin affects reactive oxygen species metabolic process] which results in increased abundance of the compound], in Cochlea (PMID 37395757)
- [[APOE protein affects the susceptibility to Dietary Fats] which affects reactive oxygen species metabolic process] which affects the abundance of the compound, in Liver (PMID 32976958)
- [arachidonyl-2-chloroethylamide affects reactive oxygen species metabolic process] which results in increased abundance of the compound, in Neutrophils (PMID 32033504)
- [aristolochic acid I results in increased reactive oxygen species metabolic process] which results in increased abundance of the compound, in Liver, Cell Line, Tumor, Intracellular Space (PMID 39426658)
- ARNT protein affects the reaction [[Dimethyl Sulfoxide affects reactive oxygen species metabolic process] which results in increased abundance of the compound], in Embryo, Mammalian, Fibroblasts, Cells, Cultured (PMID 33723743)
- [Arsenic results in increased reactive oxygen species metabolic process] which results in increased abundance of the compound, in Hepatocytes, Cells, Cultured, Intracellular Space (PMID 36117518)
- [Arsenic Trioxide affects reactive oxygen species metabolic process] which affects the abundance of the compound, in Ovary, Mitochondria (PMID 32781346)
- [Arsenic Trioxide affects reactive oxygen species metabolic process] which results in increased abundance of the compound, in Hypothalamus, Mitochondria (PMID 32112876)
- [Arsenic Trioxide affects reactive oxygen species metabolic process] which results in increased abundance of the compound, in Pituitary Gland, Mitochondria (PMID 32112876)
- [Arsenic Trioxide affects reactive oxygen species metabolic process] which results in increased abundance of the compound, in Testis, Mitochondria (PMID 32112876)
- [Arsenic Trioxide affects reactive oxygen species metabolic process] which results in increased abundance of the compound, in Spermatozoa, Mitochondria (PMID 32112876)
- [Arsenic Trioxide affects reactive oxygen species metabolic process] which results in increased abundance of the compound, in Spermatogonia, Cell Line, Transformed (PMID 31846860)
- [Arsenic Trioxide affects reactive oxygen species metabolic process] which results in increased abundance of the compound, in Heart (PMID 34333357)
- [Arsenic Trioxide affects reactive oxygen species metabolic process] which results in increased abundance of the compound, in Kidney (PMID 35317438)
- [Arsenic Trioxide affects reactive oxygen species metabolic process] which results in increased abundance of the compound, in RAW 264.7 Cells (PMID 33462182)
- [Arsenic Trioxide affects reactive oxygen species metabolic process] which results in increased abundance of the compound, in Heart, Intracellular Space (PMID 33603344)
- [Arsenic Trioxide affects reactive oxygen species metabolic process] which results in increased abundance of the compound, in Liver (PMID 33846815)
- [Arsenic Trioxide results in increased reactive oxygen species metabolic process] which results in increased abundance of the compound, in Liver (PMID 35088608)
- [arsenite affects reactive oxygen species metabolic process] which results in increased abundance of the compound, in Bone Marrow, Mesenchymal Stem Cells, Cells, Cultured, Mitochondria (PMID 32980394)
- [arsenite affects reactive oxygen species metabolic process] which results in increased abundance of the compound, in Myoblasts, Mitochondria (PMID 35964836)
- [arsenite affects reactive oxygen species metabolic process] which results in increased abundance of the compound, in Myoblasts, Cell Line (PMID 37659621)
- [[arsenite co-treated with Caffeine] affects reactive oxygen species metabolic process] which results in increased abundance of the compound, in Myoblasts, Mitochondria (PMID 35964836)
- Ascorbic Acid inhibits the reaction [[Diquat affects reactive oxygen species metabolic process] which results in increased abundance of the compound], in Jejunum (PMID 33475796)
- asperuloside inhibits the reaction [[lipopolysaccharide, E coli O55-B5 affects reactive oxygen species metabolic process] which results in increased abundance of the compound], in RAW 264.7 Cells (PMID 33974900)
- Atorvastatin inhibits the reaction [[[APOE protein affects the susceptibility to Dietary Fats] which affects reactive oxygen species metabolic process] which affects the abundance of the compound], in Liver (PMID 32976958)
- [Atrazine affects reactive oxygen species metabolic process] which results in increased abundance of the compound, in Microglia, Cell Line, Transformed (PMID 34624533)
- [aurantio-obtusin affects reactive oxygen species metabolic process] which results in increased abundance of the compound, in Liver (PMID 34718095)
- AZ10606120 inhibits the reaction [[[Adenosine Triphosphate results in increased activity of P2RX7 protein] which affects reactive oxygen species metabolic process] which results in increased abundance of the compound], in Microglia, Cell Line (PMID 23431238)
- bafilomycin A inhibits the reaction [[Arsenic results in increased reactive oxygen species metabolic process] which results in increased abundance of the compound], in Hepatocytes, Cells, Cultured, Intracellular Space (PMID 36117518)
- baicalin inhibits the reaction [[Arsenic Trioxide results in increased reactive oxygen species metabolic process] which results in increased abundance of the compound], in Liver (PMID 35088608)
- baicalin promotes the reaction [[Arsenic Trioxide affects reactive oxygen species metabolic process] which results in increased abundance of the compound], in Heart (PMID 34333357)
- [Benzo(a)pyrene affects reactive oxygen species metabolic process] which results in increased abundance of the compound, in Skin, Cell Line, Tumor (PMID 34856342)
- [Benzo(a)pyrene affects reactive oxygen species metabolic process] which results in increased abundance of the compound, in Osteocytes, Cell Line, Intracellular Space (PMID 35777681)
- [Benzo(a)pyrene affects reactive oxygen species metabolic process] which results in increased abundance of the compound, in Osteocytes, Cell Line, Mitochondria (PMID 35777681)
- Benzo(a)pyrene inhibits the reaction [[Acetylcysteine affects reactive oxygen species metabolic process] which results in decreased abundance of the compound], in Skin, Cell Line, Tumor (PMID 34856342)
- Benzo(a)pyrene inhibits the reaction [[diphenyleneiodonium affects reactive oxygen species metabolic process] which results in decreased abundance of the compound], in Skin, Cell Line, Tumor (PMID 34856342)
- [Benzo(a)pyrene results in increased reactive oxygen species metabolic process] which results in increased abundance of the compound, in Myoblasts, Cell Line, Intracellular Space (PMID 35567930)
- [Benzo(a)pyrene results in increased reactive oxygen species metabolic process] which results in increased abundance of the compound, in Myoblasts, Cell Line, Mitochondria (PMID 35567930)
- [Benzo(a)pyrene results in increased reactive oxygen species metabolic process] which results in increased abundance of the compound, in Liver (PMID 39111554)
- [benzyloxycarbonylleucyl-leucyl-leucine aldehyde affects reactive oxygen species metabolic process] which results in increased abundance of the compound, in RAW 264.7 Cells, Intracellular Space (PMID 34418242)
- [benzyloxycarbonylleucyl-leucyl-leucine aldehyde affects reactive oxygen species metabolic process] which results in increased abundance of the compound, in THP-1 Cells, Mitochondria (PMID 34418242)
- [benzyloxycarbonylleucyl-leucyl-leucine aldehyde affects reactive oxygen species metabolic process] which results in increased abundance of the compound, in RAW 264.7 Cells, Mitochondria (PMID 34418242)
- [[benzyloxycarbonylvalyl-alanyl-aspartyl fluoromethyl ketone co-treated with TNF protein] affects reactive oxygen species metabolic process] which results in increased abundance of the compound, in Fibroblasts, Cell Line (PMID 34942311)
- bergenin inhibits the reaction [[triptolide results in increased reactive oxygen species metabolic process] which results in increased abundance of the compound], in Granulosa Cells, Cell Line (PMID 38735593)
- bergenin inhibits the reaction [[triptolide results in increased reactive oxygen species metabolic process] which results in increased abundance of the compound], in Ovary (PMID 38735593)
- [bifenthrin affects reactive oxygen species metabolic process] which results in increased abundance of the compound, in Testis (PMID 32408700)
- biochanin A inhibits the reaction [[lipopolysaccharide, Escherichia coli O111 B4 results in increased reactive oxygen species metabolic process] which results in increased abundance of the compound], in RAW 264.7 Cells (PMID 38764152)
- [bisphenol A affects reactive oxygen species metabolic process] which results in increased abundance of the compound, in Embryo, Mammalian, Fibroblasts, Mitochondria (PMID 34474090)
- [bisphenol A affects reactive oxygen species metabolic process] which results in increased abundance of the compound, in Myoblasts, Cell Line (PMID 34186417)
- [bisphenol A affects reactive oxygen species metabolic process] which results in increased abundance of the compound, in Plasma (PMID 33485121)
- [bisphenol A affects reactive oxygen species metabolic process] which results in increased abundance of the compound, in Colon (PMID 33485121)
- [bisphenol A affects reactive oxygen species metabolic process] which results in increased abundance of the compound, in Colon, Epithelial Cells, Cell Line (PMID 33485121)
- [bisphenol A affects reactive oxygen species metabolic process] which results in increased abundance of the compound, in Spermatozoa (PMID 36966614)
- [bisphenol A affects reactive oxygen species metabolic process] which results in increased abundance of the compound, in Pancreas, Cell Line, Tumor (PMID 36613676)
- [bisphenol A affects reactive oxygen species metabolic process] which results in increased abundance of the compound, in Colon, Cell Line, Transformed, Mitochondria (PMID 36549428)
- bisphenol A promotes the reaction [[Dietary Fats affects reactive oxygen species metabolic process] which results in increased abundance of the compound], in Liver (PMID 33265944)
- [bisphenol A results in increased reactive oxygen species metabolic process] which results in increased abundance of the compound, in Ovary (PMID 39322090)
- [bisphenol F affects reactive oxygen species metabolic process] which results in increased abundance of the compound, in Embryo, Mammalian, Fibroblasts, Mitochondria (PMID 34474090)
- [bisphenol F analog affects reactive oxygen species metabolic process] which results in increased abundance of the compound, in Embryo, Mammalian, Fibroblasts, Mitochondria (PMID 34474090)
- BNIP3 protein inhibits the reaction [[Acrylonitrile results in increased reactive oxygen species metabolic process] which results in increased abundance of the compound], in Neurons, Cell Line, Transformed (PMID 39615733)
- [bosutinib results in increased reactive oxygen species metabolic process] which results in increased abundance of the compound, in Liver, Cell Line, Transformed (PMID 39134127)
- [bromotriethylstannane affects reactive oxygen species metabolic process] which results in decreased abundance of the compound, in RAW 264.7 Cells, Mitochondria (PMID 33929904)
- [Busulfan affects reactive oxygen species metabolic process] which results in increased abundance of the compound, in Testis (PMID 32416107)
- [Busulfan affects reactive oxygen species metabolic process] which results in increased abundance of the compound, in Testis, Cell Line (PMID 38220133)
- [Buthionine Sulfoximine affects reactive oxygen species metabolic process] which results in increased abundance of the compound, in Embryo, Mammalian, Fibroblasts, Cells, Cultured, Intracellular Space (PMID 32585298)
- [Buthionine Sulfoximine affects reactive oxygen species metabolic process] which results in increased abundance of the compound, in Kidney Tubules, Collecting, Cell Line, Intracellular Space (PMID 33309544)
- [Buthionine Sulfoximine affects reactive oxygen species metabolic process] which results in increased abundance of the compound, in Kidney Tubules, Collecting, Cell Line, Mitochondria (PMID 33309544)
- [Buthionine Sulfoximine affects reactive oxygen species metabolic process] which results in increased abundance of the compound, in Lens, Crystalline, Epithelial Cells, Cell Line (PMID 35123994)
- [butylbenzyl phthalate results in increased reactive oxygen species metabolic process] which results in increased abundance of the compound, in Sertoli Cells, Cells, Cultured (PMID 39921026)
- butyloxycarbonyl-phenylalanyl-leucyl-phenylalanyl-leucyl-phenylalanine inhibits the reaction [lipoxin A4 inhibits the reaction [[lipopolysaccharide, E coli O55-B5 affects reactive oxygen species metabolic process] which results in increased abundance of the compound]], in Lung (PMID 29969931)
- CA 074 methyl ester inhibits the reaction [[Silicon Dioxide affects reactive oxygen species metabolic process] which results in increased abundance of the compound], in Pulmonary Alveoli, Macrophages, Cell Line (PMID 34170461)
- [Cacodylic Acid affects reactive oxygen species metabolic process] which results in increased abundance of the compound, in Leydig Cells, Cell Line, Tumor, Intracellular Space (PMID 36000705)
- [Cadmium Chloride affects reactive oxygen species metabolic process] which results in increased abundance of the compound, in Testis, Cell Line, Transformed (PMID 36731763)
- [[Cadmium Chloride results in increased abundance of Cadmium] which results in increased reactive oxygen species metabolic process] which results in increased abundance of the compound, in Neurons, Cell Line, Tumor, Mitochondria (PMID 36336035)
- [[Cadmium Chloride results in increased abundance of Cadmium] which results in increased reactive oxygen species metabolic process] which results in increased abundance of the compound, in Hippocampus, Neurons, Cells, Cultured, Mitochondria (PMID 36336035)
- [[Cadmium Chloride results in increased abundance of Cadmium] which results in increased reactive oxygen species metabolic process] which results in increased abundance of the compound, in Myoblasts, Cell Line, Transformed (PMID 31048218)
- [Cadmium Chloride results in increased reactive oxygen species metabolic process] which results in increased abundance of the compound, in Lung, Epithelial Cells, Cell Line, Transformed (PMID 39587603)
- [Cadmium Chloride results in increased reactive oxygen species metabolic process] which results in increased abundance of the compound, in Lung, Epithelial Cells, Cell Line, Transformed, Mitochondria (PMID 39587603)
- [Cadmium Chloride results in increased reactive oxygen species metabolic process] which results in increased abundance of the compound, in Leydig Cells, Cell Line, Transformed, Intracellular Space (PMID 36750343)
- [[Cadmium co-treated with Palmitic Acid] results in increased reactive oxygen species metabolic process] which results in increased abundance of the compound, in Spermatocytes, Cell Line, Transformed (PMID 36084736)
- [Cadmium results in increased reactive oxygen species metabolic process] which results in increased abundance of the compound, in Spermatocytes, Cell Line (PMID 38944328)
- [Cadmium results in increased reactive oxygen species metabolic process] which results in increased abundance of the compound, in Kidney (PMID 35100813)
- [Cadmium results in increased reactive oxygen species metabolic process] which results in increased abundance of the compound, in Testis, Cell Line, Transformed (PMID 30717178)
- [Cadmium results in increased reactive oxygen species metabolic process] which results in increased abundance of the compound, in Leydig Cells, Cell Line, Transformed (PMID 32058163)
- [Cadmium results in increased reactive oxygen species metabolic process] which results in increased abundance of the compound, in Kidney Tubules, Cell Line, Transformed, Mitochondria (PMID 28286268)
- [Cadmium results in increased reactive oxygen species metabolic process] which results in increased abundance of the compound, in Skin, Fibroblasts, Cells, Cultured, Intracellular Space (PMID 27147508)
- [Cadmium results in increased reactive oxygen species metabolic process] which results in increased abundance of the compound, in Colon (PMID 32711312)
- Calcitriol inhibits the reaction [[Glucose affects reactive oxygen species metabolic process] which results in increased abundance of the compound], in Skull, Osteoblasts, Cells, Cultured (PMID 33450223)
- [Carbidopa co-treated with sarpogrelate] inhibits the reaction [[Cisplatin affects reactive oxygen species metabolic process] which results in increased abundance of the compound], in Kidney (PMID 34560070)
- Carbidopa inhibits the reaction [[Cisplatin affects reactive oxygen species metabolic process] which results in increased abundance of the compound], in Kidney (PMID 34560070)
- Carnitine inhibits the reaction [[Cyclophosphamide affects reactive oxygen species metabolic process] which results in increased abundance of the compound], in Oocytes, Intracellular Space (PMID 37863343)
- Carnosine inhibits the reaction [[ALB modified form affects reactive oxygen species metabolic process] which results in increased abundance of the compound], in Heart, Fibroblasts, Cells, Cultured (PMID 34609854)
- Carnosine inhibits the reaction [[Norepinephrine affects reactive oxygen species metabolic process] which results in increased abundance of the compound], in Heart, Fibroblasts, Cells, Cultured (PMID 34609854)
- caryophyllene inhibits the reaction [[lipopolysaccharide, E coli O55-B5 affects reactive oxygen species metabolic process] which results in increased abundance of the compound], in Brain, Microglia, Cells, Cultured, Intracellular Space (PMID 30620895)
- [casticin affects reactive oxygen species metabolic process] which results in increased abundance of the compound, in Blood, Cell Line, Tumor (PMID 32270916)
- chaetoglobosins inhibits the reaction [[Lipopolysaccharides affects reactive oxygen species metabolic process] which results in increased abundance of the compound], in RAW 264.7 Cells (PMID 33285210)
- chelex inhibits the reaction [[[Air Pollutants, Occupational results in increased abundance of Particulate Matter] which affects reactive oxygen species metabolic process] which results in increased abundance of the compound], in Lung, Epithelial Cells, Cell Line, Intracellular Space (PMID 27208422)
- chelex inhibits the reaction [[Particulate Matter affects reactive oxygen species metabolic process] which results in increased abundance of the compound], in Lung, Epithelial Cells, Cell Line, Intracellular Space (PMID 27208422)
- Chlormethiazole inhibits the reaction [[triptolide results in increased reactive oxygen species metabolic process] which results in increased abundance of the compound], in Liver (PMID 34758665)
- [Chlorodiphenyl (54% Chlorine) affects reactive oxygen species metabolic process] which results in increased abundance of the compound, in Cerebral Cortex, Astrocytes, Cells, Cultured (PMID 34265337)
- Chloroquine affects the reaction [[triethylene glycol dimethacrylate affects reactive oxygen species metabolic process] which affects the abundance of the compound], in Odontoblasts, Cell Line, Mitochondria (PMID 33684387)
- Chloroquine inhibits the reaction [[Cisplatin affects reactive oxygen species metabolic process] which results in increased abundance of the compound], in Organ of Corti, Hair Cells, Auditory, Outer, Cell Line, Intracellular Space (PMID 34302894)
- Chloroquine promotes the reaction [[Arsenic results in increased reactive oxygen species metabolic process] which results in increased abundance of the compound], in Hepatocytes, Cells, Cultured, Intracellular Space (PMID 36117518)
- [Chlorpyrifos affects reactive oxygen species metabolic process] which results in increased abundance of the compound, in Epididymis, Spermatozoa (PMID 32798940)
- [Chlorpyrifos affects reactive oxygen species metabolic process] which results in increased abundance of the compound, in Sertoli Cells, Cell Line (PMID 30378422)
- [Chlorpyrifos affects reactive oxygen species metabolic process] which results in increased abundance of the compound, in Neurons, Cell Line, Tumor, Intracellular Space (PMID 36252918)
- [Chlorpyrifos affects reactive oxygen species metabolic process] which results in increased abundance of the compound, in Brain (PMID 36811218)
- [chromium hexavalent ion affects reactive oxygen species metabolic process] which results in increased abundance of the compound, in Adult Germline Stem Cells, Cell Line (PMID 36739042)
- chrysin inhibits the reaction [[[Methionine deficiency co-treated with Choline deficiency] affects reactive oxygen species metabolic process] which results in increased abundance of the compound], in Liver (PMID 32220030)
- cibinetide inhibits the reaction [[Doxorubicin affects reactive oxygen species metabolic process] which results in increased abundance of the compound], in Mesenchymal Stem Cells, Cells, Cultured (PMID 32335150)
- [Cisplatin affects reactive oxygen species metabolic process] which results in increased abundance of the compound, in Hair Cells, Auditory, Cell Line, Transformed (PMID 32428544)
- [Cisplatin affects reactive oxygen species metabolic process] which results in increased abundance of the compound, in Hair Cells, Auditory, Cell Line, Transformed, Mitochondria (PMID 32428544)
- [Cisplatin affects reactive oxygen species metabolic process] which results in increased abundance of the compound, in Hair Cells, Auditory, Cells, Cultured, Mitochondria (PMID 32428544, 36965608)
- [Cisplatin affects reactive oxygen species metabolic process] which results in increased abundance of the compound, in Cochlea, Mitochondria (PMID 34089817)
- [Cisplatin affects reactive oxygen species metabolic process] which results in increased abundance of the compound, in Kidney (PMID 34560070)
- [Cisplatin affects reactive oxygen species metabolic process] which results in increased abundance of the compound, in Ovarian Follicle (PMID 33031932)
- [Cisplatin affects reactive oxygen species metabolic process] which results in increased abundance of the compound, in Organ of Corti, Hair Cells, Auditory, Outer, Cell Line, Intracellular Space (PMID 34302894)
- [Cisplatin affects reactive oxygen species metabolic process] which results in increased abundance of the compound, in Cochlea (PMID 37395757)
- [Cisplatin affects reactive oxygen species metabolic process] which results in increased abundance of the compound, in Hair Cells, Auditory, Cell Line, Mitochondria (PMID 36965608)
- [Cisplatin affects reactive oxygen species metabolic process] which results in increased abundance of the compound, in Kidney, Mitochondria (PMID 38462020)
- Clodronic Acid inhibits the reaction [[Acetaminophen results in increased reactive oxygen species metabolic process] which results in increased abundance of the compound], in Spleen (PMID 38825056)
- [Clorgyline co-treated with Selegiline] inhibits the reaction [[Norepinephrine affects reactive oxygen species metabolic process] which results in increased abundance of the compound], in Heart, Fibroblasts, Cells, Cultured (PMID 34609854)
- [Coal Ash affects reactive oxygen species metabolic process] which results in increased abundance of the compound, in RAW 264.7 Cells (PMID 23856402)
- [Cobalt-60 affects reactive oxygen species metabolic process] which results in increased abundance of the compound, in Macrophages, Cell Line, Tumor, Intracellular Space (PMID 37702290)
- [[cobaltous chloride co-treated with lipopolysaccharide, E coli O55-B5] results in increased reactive oxygen species metabolic process] which results in increased abundance of the compound, in 3T3-L1 Cells, Adipocytes (PMID 32408695)
- cobaltous chloride inhibits the reaction [[Acrylonitrile results in increased reactive oxygen species metabolic process] which results in increased abundance of the compound], in Neurons, Cell Line, Transformed (PMID 39615733)
- coenzyme Q10 inhibits the reaction [[Acetaminophen affects reactive oxygen species metabolic process] which results in increased abundance of the compound], in Liver (PMID 33271250)
- coenzyme Q10 inhibits the reaction [[bisphenol A affects reactive oxygen species metabolic process] which results in increased abundance of the compound], in Myoblasts, Cell Line (PMID 34186417)
- [Colistin affects reactive oxygen species metabolic process] which results in increased abundance of the compound, in Kidney (PMID 34560125)

Compound: Reactive Oxygen Species (MeSH D017382)
